Responses of the marine diatom Thalassiosira pseudonana to changes in CO2 concentration: a proteomic approach
Responses of the marine diatom Thalassiosira pseudonana to changes in CO2 concentration: a proteomic approach. Romain Clement, et al. Sci Rep. 2017;7:42333. PMC5299434, F8

Pathways are shown by grey circles and the component enzymes are shown as: 1, ribulose-1,5-bisphosphate carboxylase-oxygenase; 2, phosphoglycerate kinase; 3, fructose-bisphosphate aldolase; 4, fructose-1,6-bisphosphatase; 5, phosphoribulokinase; 6, triose-phosphate isomerase. The abbreviations used are: ADP, Adenosine diphosphate; APX ascorbate peroxidase; ATP, adenosine triphosphate; ATPSase, ATP synthase; BPGA, 1,3-bisphosphoglyceric acid; CA, carbonic anhydrase; Chl, chlorophyll; DHAP, dihydroxyacetone phosphate; F6P, fructose-6-phosphate; FBP, fructose-1,6-bisphosphate; Fd, ferredoxin; FNR, ferredoxin-NADP reductase; GAPDH, glyceraldehyde-3-phosphate dehydrogenase; G3P, glyceraldehyde-3-phosphate; hv, light; LCIP63, low CO2 inducible protein 63 kDa; LRPa, light-repressed protein a; NADPH, nicotinamide adenine dinucleotide phosphate (reduced); OPP, oxidative pentose phosphate pathway; PEP, phosphoenol pyruvate; PFK, phosphofructokinase; PGA, 3-phosphoglyceric acid; Pi, inorganic phosphate; PK, pyruvate kinase; PSI, photosystem I; PSII, photosystem II; Pyr, pyruvate; Ru5P, ribulose-5-phosphate; RuBP, ribulose-1,5-bisphosphate; Sti1, stress-inducible protein sti1; THP, transmembrane hypothetical protein. Changes in protein level in response to CO2-limitation are shown as increases (green arrows) or decreases (red arrows). Major interactions between the pathways and organelles are shown by grey lines. Also shown, as coloured boxes adjacent to proteins or pathways, are changes reported in the literature using proteomic or transcriptomic approaches in response to starvation by inorganic carbon (lilac) for T. pseudonana; nitrogen (green) for T. pseudonana, for P. tricornutum; phosphorus (blue) for T. pseudonana, for P. tricornutum; silica for T. pseudonana (grey); iron (russet) for T. pseudonana29, for P. tricornutum; fluctuating light (yellow-brown) for T. pseudonana; temperature (turquoise) for T. pseudonana. Responses for T. pseudonana (above the line) and for P. tricornutum (below the line) are denoted as an increase (+), decrease (−), both decrease and increase (±), no change (o). If the response is not commented on in the paper or if it is not obvious from , no information is presented.
